Caption: Hypothesized metabolic pathway towards iminodiacetic acid deoxyadenosine phosphoramidate.
Paper: Iminodiacetic-phosphoramidates as metabolic prototypes for diversifying nucleic acid polymerization in vivo. Anne Giraut, et al. Nucleic Acids Res. 2010 May;38(8):2541-2550. PMC2860114, S2
Pathway figure: Hypothesized metabolic pathway towards iminodiacetic acid deoxyadenosine phosphoramidate
